One subsystem of Irani2015 - Genome-scale metabolic model of P.pastoris N-glycosylation (BioModels BIOMD0000001096), a genome-scale metabolic model of Komagataella pastoris: 53 reactions and 10 genes.

- 2 NADPH_C21H30N7O17P3 + Oxygen_O2 + (9Z,12Z,15Z)-Octadecatrienoic acid_C18H30O2 -> 2 H2O_H2O + NADP+_C21H28N7O17P3 + (6Z,9Z,12Z,15Z)-Octadecatetraenoic acid_C18H28O2 in the cytosol. fatty acid desaturase 2 (delta-6 desaturase), encoded by (PAS_chr4_0052) or (PAS_chr4_0743).
- H2O_H2O + NAD+_C21H27N7O14P2 + Hexadecanal_C16H32O -> NADH_C21H29N7O14P2 + H+_H + Hexadecanoic acid_C16H32O2 in the cytosol. Palmitaldehyde:NAD+ oxidoreductase, encoded by PAS_chr1-4_0064.
- L-Aspartate_C4H7NO4 + 2-Oxoglutarate_C5H6O5 -> Oxaloacetate_C4H4O5 + L-Glutamate_C5H9NO4 in the peroxisome. L-Aspartate:2-oxoglutarate aminotransferase, no gene assigned.
- 2 H2O_H2O + (9Z,12Z,15Z)-Octadecatrienoyl-CoA_C39H64N7O17P3S -> 2 H+_H + Oxygen_O2 + (9Z,12Z)-Octadecadienoyl-CoA_C39H66N7O17P3S in the peroxisome. acyl-CoA desaturase, no gene assigned.
- Hexacosanoyl-CoA + Oxygen_O2 -> trans-Hexacosa-2-enoyl-CoA + H2O2_H2O2 in the peroxisome. Docosanoyl-CoA[p]:oxygen 2-oxidoreductase, encoded by PAS_chr1-4_0538.
- H2O_H2O + trans-Hexacosa-2-enoyl-CoA -> (S)-3-Hydroxyhexacosanoyl-CoA in the peroxisome. (S)-3-Hydroxydocosanoyl-CoA hydro-lyase, encoded by PAS_chr4_0338.
- NAD+_C21H27N7O14P2 + (S)-3-Hydroxyhexacosanoyl-CoA -> NADH_C21H29N7O14P2 + H+_H + 3-Oxohexacosanoyl-CoA in the peroxisome. (S)-3-Hydroxydocosanoyl-CoA:NAD+ oxidoreductase, encoded by (PAS_chr4_0368) or (PAS_chr4_0988).
- CoA_C21H36N7O16P3S + 3-Oxohexacosanoyl-CoA -> Acetyl-CoA_C23H38N7O17P3S + Tetracosanoyl-CoA_C45H82N7O17P3S in the peroxisome. Docosanoyl-CoA:acetyl-CoA C-acyltransferase, encoded by PAS_chr1-4_0538.
- Oxygen_O2 + Tetracosanoyl-CoA_C45H82N7O17P3S -> H2O2_H2O2 + trans-Tetracosa-2-enoyl-CoA in the peroxisome. Docosanoyl-CoA[p]:oxygen 2-oxidoreductase, encoded by PAS_chr1-4_0538.
- H2O_H2O + trans-Tetracosa-2-enoyl-CoA -> (S)-3-Hydroxytetracosanoyl-CoA in the peroxisome. (S)-3-Hydroxydocosanoyl-CoA hydro-lyase, encoded by PAS_chr4_0338.
- NAD+_C21H27N7O14P2 + (S)-3-Hydroxytetracosanoyl-CoA -> NADH_C21H29N7O14P2 + H+_H + 3-Oxotetracosanoyl-CoA in the peroxisome. (S)-3-Hydroxydocosanoyl-CoA:NAD+ oxidoreductase, encoded by (PAS_chr4_0368) or (PAS_chr4_0988).
- CoA_C21H36N7O16P3S + 3-Oxotetracosanoyl-CoA -> Acetyl-CoA_C23H38N7O17P3S + Docosanoyl-CoA_C43H78N7O17P3S in the peroxisome. Docosanoyl-CoA:acetyl-CoA C-acyltransferase, encoded by PAS_chr1-4_0538.
- Oxygen_O2 + Docosanoyl-CoA_C43H78N7O17P3S -> H2O2_H2O2 + trans-Docosa-2-enoyl-CoA in the peroxisome. Docosanoyl-CoA[p]:oxygen 2-oxidoreductase, encoded by PAS_chr1-4_0538.
- H2O_H2O + trans-Docosa-2-enoyl-CoA -> (S)-3-Hydroxydocosanoyl-CoA in the peroxisome. (S)-3-Hydroxydocosanoyl-CoA hydro-lyase, encoded by PAS_chr4_0338.
- NAD+_C21H27N7O14P2 + (S)-3-Hydroxydocosanoyl-CoA -> NADH_C21H29N7O14P2 + H+_H + 3-Oxodocosanoyl-CoA in the peroxisome. (S)-3-Hydroxydocosanoyl-CoA:NAD+ oxidoreductase, encoded by (PAS_chr4_0368) or (PAS_chr4_0988).
- CoA_C21H36N7O16P3S + 3-Oxodocosanoyl-CoA -> Acetyl-CoA_C23H38N7O17P3S + Eicosanoyl-CoA_C41H74N7O17P3S in the peroxisome. Docosanoyl-CoA:acetyl-CoA C-acyltransferase, encoded by PAS_chr1-4_0538.
- Oxygen_O2 + Eicosanoyl-CoA_C41H74N7O17P3S -> H2O2_H2O2 + trans-Eicosa-2-enoyl-CoA in the peroxisome. Eicosanoyl-CoA:oxygen 2-oxidoreductase, encoded by PAS_chr1-4_0538.
- H2O_H2O + trans-Eicosa-2-enoyl-CoA -> (S)-3-Hydroxyeicosanoyl-CoA in the peroxisome. (S)-3-Hydroxyeicosanoyl-CoA hydro-lyase, encoded by PAS_chr4_0338.
- NAD+_C21H27N7O14P2 + (S)-3-Hydroxyeicosanoyl-CoA -> NADH_C21H29N7O14P2 + H+_H + 3-Oxoeicosanoyl-CoA in the peroxisome. (S)-3-Hydroxyeicosanoyl-CoA:NAD+ oxidoreductase, encoded by (PAS_chr4_0368) or (PAS_chr4_0988).
- CoA_C21H36N7O16P3S + 3-Oxoeicosanoyl-CoA -> Acetyl-CoA_C23H38N7O17P3S + Stearoyl-CoA_C39H70N7O17P3S in the peroxisome. Eicosanoyl-CoA:acetyl-CoA C-acyltransferase, encoded by PAS_chr1-4_0538.
- Oxygen_O2 + Stearoyl-CoA_C39H70N7O17P3S -> H2O2_H2O2 + trans-Octadec-2-enoyl-CoA_C39H68N7O17P3S in the peroxisome. Octadecanoyl-CoA:oxygen 2-oxidoreductase, encoded by PAS_chr1-4_0538.
- H2O_H2O + trans-Octadec-2-enoyl-CoA_C39H68N7O17P3S -> (S)-3-Hydroxyoctadecanoyl-CoA in the peroxisome. (S)-3-Hydroxyoctadecanoyl-CoA hydro-lyase, encoded by PAS_chr4_0338.
- NAD+_C21H27N7O14P2 + (S)-3-Hydroxyoctadecanoyl-CoA -> NADH_C21H29N7O14P2 + H+_H + 3-Oxooctadecanoyl-CoA_C39H68N7O18P3S in the peroxisome. (S)-3-Hydroxyoctadecanoyl-CoA:NAD+ oxidoreductase, encoded by (PAS_chr4_0368) or (PAS_chr4_0988).
- CoA_C21H36N7O16P3S + 3-Oxooctadecanoyl-CoA_C39H68N7O18P3S -> Acetyl-CoA_C23H38N7O17P3S + Palmitoyl-CoA_C37H66N7O17P3S in the peroxisome. Octadecanoyl-CoA:acetyl-CoA C-acyltransferase, encoded by (PAS_chr2-1_0776) or (PAS_chr1-3_0016).
- Oxygen_O2 + Palmitoyl-CoA_C37H66N7O17P3S -> H2O2_H2O2 + trans-Hexadec-2-enoyl-CoA_C37H64N7O17P3S in the peroxisome. Palmitoyl-CoA:oxygen 2-oxidoreductase, encoded by PAS_chr1-4_0538.
- H2O_H2O + trans-Hexadec-2-enoyl-CoA_C37H64N7O17P3S -> (S)-3-Hydroxyhexadecanoyl-CoA_C37H66N7O18P3S in the peroxisome. (S)-3-Hydroxyhexadecanoyl-CoA hydro-lyase, encoded by PAS_chr4_0338.
- NAD+_C21H27N7O14P2 + (S)-3-Hydroxyhexadecanoyl-CoA_C37H66N7O18P3S -> NADH_C21H29N7O14P2 + H+_H + 3-Oxopalmitoyl-CoA_C37H64N7O18P3S in the peroxisome. (S)-3-Hydroxyhexadecanoyl-CoA:NAD+ oxidoreductase, encoded by (PAS_chr4_0368) or (PAS_chr4_0988).
- CoA_C21H36N7O16P3S + 3-Oxopalmitoyl-CoA_C37H64N7O18P3S -> Acetyl-CoA_C23H38N7O17P3S + Tetradecanoyl-CoA_C35H62N7O17P3S in the peroxisome. myristoyl-CoA:acetylCoA C-myristoyltransferase, encoded by (PAS_chr2-1_0776) or (PAS_chr1-3_0016).
- Oxygen_O2 + Tetradecanoyl-CoA_C35H62N7O17P3S -> H2O2_H2O2 + trans-Tetradec-2-enoyl-CoA_C35H60N7O17P3S in the peroxisome. Tetradecanoyl-CoA:(acceptor) 2,3-oxidoreductase, encoded by PAS_chr1-4_0538.
- H2O_H2O + trans-Tetradec-2-enoyl-CoA_C35H60N7O17P3S -> (S)-3-Hydroxytetradecanoyl-CoA_C35H62N7O18P3S in the peroxisome. (S)-3-Hydroxytetradecanoyl-CoA hydro-lyase, encoded by PAS_chr4_0338.
- NAD+_C21H27N7O14P2 + (S)-3-Hydroxytetradecanoyl-CoA_C35H62N7O18P3S -> NADH_C21H29N7O14P2 + H+_H + 3-Oxotetradecanoyl-CoA_C35H60N7O18P3S in the peroxisome. (S)-3-Hydroxytetradecanoyl-CoA:NAD+ oxidoreductase, encoded by (PAS_chr4_0368) or (PAS_chr4_0988).
- CoA_C21H36N7O16P3S + 3-Oxotetradecanoyl-CoA_C35H60N7O18P3S -> Acetyl-CoA_C23H38N7O17P3S + Dodecanoyl-CoA_C33H58N7O17P3S in the peroxisome. Lauroyl-CoA:acetyl-CoA C-acyltransferase, encoded by (PAS_chr2-1_0776) or (PAS_chr1-3_0016).
- Oxygen_O2 + Dodecanoyl-CoA_C33H58N7O17P3S -> H2O2_H2O2 + 2-trans-Dodecenoyl-CoA_C33H56N7O17P3S in the peroxisome. Lauroyl-CoA:(acceptor) 2,3-oxidoreductase, encoded by PAS_chr1-4_0538.
- H2O_H2O + 2-trans-Dodecenoyl-CoA_C33H56N7O17P3S -> (S)-3-Hydroxydodecanoyl-CoA_C33H58N7O18P3S in the peroxisome. (S)-3-Hydroxydodecanoyl-CoA hydro-lyase, encoded by PAS_chr4_0338.
- NAD+_C21H27N7O14P2 + (S)-3-Hydroxydodecanoyl-CoA_C33H58N7O18P3S -> NADH_C21H29N7O14P2 + H+_H + 3-Oxododecanoyl-CoA_C33H56N7O18P3S in the peroxisome. (S)-3-hydroxydodecanoyl-CoA:NAD+ oxidoreductase, encoded by (PAS_chr4_0368) or (PAS_chr4_0988).
- CoA_C21H36N7O16P3S + 3-Oxododecanoyl-CoA_C33H56N7O18P3S -> Acetyl-CoA_C23H38N7O17P3S + Decanoyl-CoA_C31H54N7O17P3S in the peroxisome. Decanoyl-CoA:acetyl-CoA C-acyltransferase, encoded by (PAS_chr2-1_0776) or (PAS_chr1-3_0016).
- Oxygen_O2 + Decanoyl-CoA_C31H54N7O17P3S -> H2O2_H2O2 + trans-Dec-2-enoyl-CoA_C31H52N7O17P3S in the peroxisome. Decanoyl-CoA:(acceptor) 2,3-oxidoreductase, encoded by PAS_chr1-4_0538.
- H2O_H2O + trans-Dec-2-enoyl-CoA_C31H52N7O17P3S -> (S)-Hydroxydecanoyl-CoA_C31H54N7O18P3S in the peroxisome. (S)-Hydroxydecanoyl-CoA hydro-lyase, encoded by PAS_chr4_0338.
- NAD+_C21H27N7O14P2 + (S)-Hydroxydecanoyl-CoA_C31H54N7O18P3S -> NADH_C21H29N7O14P2 + H+_H + 3-Oxodecanoyl-CoA_C31H52N7O18P3S in the peroxisome. (S)-hydroxydecanoyl-CoA:NAD+ oxidoreductase, encoded by (PAS_chr4_0368) or (PAS_chr4_0988).
- CoA_C21H36N7O16P3S + 3-Oxodecanoyl-CoA_C31H52N7O18P3S -> Acetyl-CoA_C23H38N7O17P3S + Octanoyl-CoA_C29H50N7O17P3S in the peroxisome. Octanoyl-CoA:acetyl-CoA C-acyltransferase, encoded by (PAS_chr2-1_0776) or (PAS_chr1-3_0016).
- Oxygen_O2 + Octanoyl-CoA_C29H50N7O17P3S -> H2O2_H2O2 + trans-Oct-2-enoyl-CoA_C29H48N7O17P3S in the peroxisome. Octanoyl-CoA:oxygen 2-oxidoreductase, encoded by PAS_chr1-4_0538.
- H2O_H2O + trans-Oct-2-enoyl-CoA_C29H48N7O17P3S -> (S)-Hydroxyoctanoyl-CoA_C29H50N7O18P3S in the peroxisome. (S)-Hydroxyoctanoyl-CoA hydro-lyase, encoded by PAS_chr4_0338.
- NAD+_C21H27N7O14P2 + (S)-Hydroxyoctanoyl-CoA_C29H50N7O18P3S -> NADH_C21H29N7O14P2 + H+_H + 3-Oxooctanoyl-CoA_C29H48N7O18P3S in the peroxisome. (S)-hydroxyoctanoyl-CoA:NAD+ oxidoreductase, encoded by (PAS_chr4_0368) or (PAS_chr4_0988).
- CoA_C21H36N7O16P3S + 3-Oxooctanoyl-CoA_C29H48N7O18P3S -> Acetyl-CoA_C23H38N7O17P3S + Hexanoyl-CoA_C27H46N7O17P3S in the peroxisome. Hexanoyl-CoA:acetyl-CoA C-acyltransferase, encoded by (PAS_chr2-1_0776) or (PAS_chr1-3_0016).
- Oxygen_O2 + Hexanoyl-CoA_C27H46N7O17P3S -> H2O2_H2O2 + trans-Hex-2-enoyl-CoA_C27H44N7O17P3S in the peroxisome. Hexanoyl-CoA:(acceptor) 2,3-oxidoreductase, encoded by PAS_chr1-4_0538.
- H2O_H2O + trans-Hex-2-enoyl-CoA_C27H44N7O17P3S -> (S)-Hydroxyhexanoyl-CoA_C27H46N7O18P3S in the peroxisome. (S)-Hydroxyhexanoyl-CoA hydro-lyase, encoded by PAS_chr4_0338.
- NAD+_C21H27N7O14P2 + (S)-Hydroxyhexanoyl-CoA_C27H46N7O18P3S -> NADH_C21H29N7O14P2 + H+_H + 3-Oxohexanoyl-CoA_C27H44N7O18P3S in the peroxisome. (S)-hydroxyhexanoyl-CoA:NAD+ oxidoreductase, encoded by (PAS_chr4_0368) or (PAS_chr4_0988).
- CoA_C21H36N7O16P3S + 3-Oxohexanoyl-CoA_C27H44N7O18P3S -> Acetyl-CoA_C23H38N7O17P3S + Butanoyl-CoA_C25H42N7O17P3S in the peroxisome. butanoyl-CoA:acetyl-CoA C-butanoyltransferase, encoded by PAS_chr2-2_0267.
- Oxygen_O2 + Butanoyl-CoA_C25H42N7O17P3S -> H2O2_H2O2 + Crotonoyl-CoA_C25H40N7O17P3S in the peroxisome. Butanoyl-CoA:oxygen 2-oxidoreductase, encoded by PAS_chr1-4_0538.
- H2O_H2O + Crotonoyl-CoA_C25H40N7O17P3S -> (S)-3-Hydroxybutanoyl-CoA_C25H42N7O18P3S in the peroxisome. (S)-3-Hydroxybutanoyl-CoA hydro-lyase, no gene assigned.
- NAD+_C21H27N7O14P2 + (S)-3-Hydroxybutanoyl-CoA_C25H42N7O18P3S -> Acetoacetyl-CoA_C25H40N7O18P3S + NADH_C21H29N7O14P2 + H+_H in the peroxisome. (S)-3-Hydroxybutanoyl-CoA:NAD+ oxidoreductase, encoded by (PAS_chr4_0368) or (PAS_chr4_0988).
- 2 H2O_H2O + (9Z,12Z)-Octadecadienoyl-CoA_C39H66N7O17P3S -> 2 H+_H + Oxygen_O2 + (9Z)-Octadecenoyl-CoA_C39H68N7O17P3S in the peroxisome. acyl-CoA desaturase, no gene assigned.
- 2 H2O_H2O + (9Z)-Octadecenoyl-CoA_C39H68N7O17P3S -> 2 H+_H + Oxygen_O2 + Stearoyl-CoA_C39H70N7O17P3S in the peroxisome. steroyl-CoA,hydrogen-donor:oxygen oxidoreductase, no gene assigned.

Genes: PAS_chr4_0368, PAS_chr4_0988, PAS_chr4_0052, PAS_chr4_0743, PAS_chr1-4_0064, PAS_chr1-4_0538, PAS_chr2-1_0776, PAS_chr1-3_0016, PAS_chr2-2_0267, PAS_chr4_0338

Subsystem: Fatty acid metabolism